Organism: Homo sapiens
Source: UniProt family, subfamily

Members (7):
1. CSNK1A1, CSNK1A1L, CSNK1D, CSNK1E, CSNK1G1, CSNK1G2, CSNK1G3

Category: Casein kinase I